MNXR159858: Short O-antigen polysaccharide consisting of 15 repeat units group O:18 to lipopolysaccharide ligase

Reaction: Periplasmic lipopolysaccharide group O:18 with a short O antigen polysaccharide + undecaprenyl diphosphate = Periplasmic O antigen group O:18 polysaccharide with a short chain length (15 repeat units) + Core oligosaccharide lipid A
Not balanced or not checked.

The same reaction in each source database:
- BiGG OA18LST (Short O-antigen polysaccharide consisting of 15 repeat units group O:18 to lipopolysaccharide ligase): H+ + Undecaprenyl diphosphate + Periplasmic lipopolysaccharide group O:18 with a short O antigen polysaccharide = Core oligosaccharide lipid A + Periplasmic O antigen group O:18 polysaccharide with a short chain length (15 repeat units)
